Text mining of the figure suggests these Homo sapiens genes: SRC, EGFR, GRK2, NR4A1, MTOR, AMOTL2, KIRREL1, SAV1, MST1, LATS1, LATS2
Text mining of the figure suggests these Mus musculus genes: Src, Egfr, Grk2, Nr4a1, Acc, Mtor, Amotl2, Kirrel1, Sav1, Mst1, Lats1, Lats2

Caption: Schematic depicting of downstream signaling effectors in KISS-1/GPR54 and β2-adrenergic receptor pathways following activation by extracellular ligands, such as kisspeptin neuropeptides and norepinephrine that are related to psychological stress. Different classes of G-protein-coupled receptors can activate or inhibit LATS1/2 in the Hippo tumor suppressor pathway. Detailed explanation is provided throughout the text, as well as the definition of the abbreviations of genes and proteins. Figure created in Biorender.com.
Paper: Kisspeptins and norepinephrine regulate different G-protein-coupled receptor signaling pathways. Rafael Rosell, et al. Transl Lung Cancer Res. 2022 Aug;11(8):1517-1521. PMC9459608, F1
Pathway figure: Kisspeptins and norepinephrine regulate different G-protein-coupled receptor signaling pathways
